ACKR1: pathway-derived functional interactions
Reactome functional interaction network. Organism: Homo sapiens.

ACKR1 is functionally linked, without direction, to [same complex, shared input] CXCL8.